Target: PEX14
Organism: Homo sapiens
Identifier: O75381
Protein name: Peroxisomal membrane protein PEX14

Regulation collected from pathway and interaction resources:
Signalling regulators without a cited paper, each acts on PEX14: CDK1 [PhosphoSite]
AR (Androgen receptor) regulates transcription of PEX14 [HTRIdb; PMID 20610535]
ESR2 (Estrogen receptor beta) regulates transcription of PEX14 [PAZAR; PMID 21235772]
ETS1 (Protein C-ets-1) regulates transcription of PEX14 [PAZAR, ReMap, DoRothEA confidence B; PMID 20019798]
FOXP3 (Forkhead box protein P3) regulates transcription of PEX14 [HTRIdb; PMID 20554955]
MYC (Myc proto-oncogene protein) induces transcription of PEX14 [DoRothEA-A, HTRI, HTRIdb, RegNetwork, TRED, DoRothEA confidence A; PMID 12747840]
SMARCA4 (SWI/SNF-related matrix-associated actin-dependent regulator of chromatin subfamily A member 4) regulates transcription of PEX14 [PAZAR; PMID 19505939]
STAT6 (Signal transducer and activator of transcription 6) regulates transcription of PEX14 [PAZAR; PMID 21828071]
Phosphorylation at Ser232 by CDK1 [PhosphoSite]
Binding partners, no direction known: HDAC1 [HPRD, SPIKE; PMID 11863372, 16189514]; MED8 [HPRD, SPIKE; PMID 16169070]; PEX14 [HINT, HPRD, Lit-BM-17; PMID 10212238, 12096124, 21525035]; PEX19 [HINT, HPRD, IntAct, Lit-BM-17, SPIKE; PMID 10704444, 12096124, 19197237, 21525035, 29997244, 31467278, 37398436, 16189514]; SMARCC2 [HPRD, SPIKE; PMID 16169070, 16713569]; ZHX1 [HPRD, SPIKE; PMID 16169070, 16713569]

Intercellular roles and location: intracellular, transmembrane